Gene and metabolite association analysis
Integrated transcriptomic and metabolomic analyses elucidate the mechanism of flavonoid biosynthesis in the regulation of mulberry seed germination under salt stress. Yi Wang, et al. BMC Plant Biol. 2024;24(NA). PMC10880279, F11

Gene and metabolite association analysis. For the ko00941 pathway, gene and metabolite association analysis was performed for Ma50 vs. Ma0 a Ma100 vs. Ma0 b and Ma100 vs. Ma50 c For the ko01110 pathway, gene and metabolite association analysis was performed for Ma50 vs. Ma0 d Ma100 vs. Ma0 e and Ma100 vs. Ma50 f Metabolites are marked with green squares, and genes are marked with red circles. Solid lines represent positive correlations, and dashed lines represent negative correlations

Possible Homo sapiens genes, matched automatically to the figure's text: L1CAM, RPS10, PSMD6, LCT, WAS, LOXL1
